Gluconeogenesis in Yersinia pestis

Class: Carbohydrate biosynthesis

Member: Fructose-1,6-bisphosphatase class 1, gene fbp (YPO3520), UniProt Q0WBC9, EC 3.1.3.11
  beta-D-fructose 1,6-bisphosphate + H2O = beta-D-fructose 6-phosphate + phosphate [RHEA:11064]
  Cofactors: Mg(2+)
  Location: Cytoplasm
  Evidence for the pathway: by sequence model
Member: Phosphoenolpyruvate carboxykinase (ATP), gene pckA (YPO0138), UniProt Q8ZJG9, EC 4.1.1.49
  oxaloacetate + ATP = phosphoenolpyruvate + ADP + CO2 [RHEA:18617]
  Cofactors: Mn(2+)
  Location: Cytoplasm
  Evidence for the pathway: by sequence model
Member: Glucose-6-phosphate isomerase, gene pgi (YPO3718), UniProt Q8ZAS2, EC 5.3.1.9
  alpha-D-glucose 6-phosphate = beta-D-fructose 6-phosphate [RHEA:11816]
  Location: Cytoplasm
  Evidence for the pathway: by sequence model
Member: Triosephosphate isomerase, gene tpiA (YPO0085), UniProt Q8ZJK9, EC 5.3.1.1
  D-glyceraldehyde 3-phosphate = dihydroxyacetone phosphate [RHEA:18585]
  Location: Cytoplasm
  Evidence for the pathway: by sequence model
